n-Octane degradation pathway (EAWAG Biocatalysis/Biodegradation Database)

n-Octane Pathway Map
This pathway was started by David Wills and completed by Stephen Stephens, University of Minnesota.
n-Octane is used in organic syntheses, calibrations, and azeotropic distillations and is a common component of gasoline and other petroleum products. The engine fuel antiknocking properties of an isomer of n-octane (2,2,4-trimethylpentane or isooctane) are used as a comparative standard in the Octane Rating System.
Many microorganisms, including several Pseudomonads, are able to use linear alkanes as their sole source of carbon and energy (Beilen et al., 1994). The OCT-plasmid of Pseudomonas oleovorans contains two operons, alkBFGHJKL and alkST, which encode all proteins necessary for the degradation of n-octane and other five- to twelve-carbon linear alkanes (Beilen et al., 1994). Branched isomers, such as isooctane, are less susceptible to biodegradation than n-octane (Schaeffer et al., 1979).
The conversion of n-octane to 1-octanol is catalyzed by a group of proteins collectively referred to as the "alkane hydroxylase system." It has three main components: alkane 1-monooxygenase, and the two soluble proteins rubredoxin, and rubredoxin reductase. Rubredoxin reductase transfers electrons from NADH to rubredoxin. This protein then passes electrons to alkane 1-monoxygenase, an enzyme localized in the cytoplasmic membrane. The final product of this pathway, octanoyl-CoA, enters the beta-oxidation cycle and is used as both a carbon and energy source (Beilen et al., 1994). The alkyl hydroperoxide reductase enzyme system of Salmonella choleraesuis (formerly S. typhimurium) is composed of two enzymes (AhpC and AhpF) which reduce organic hydroperoxides and hydrogen peroxide (Poole 1996). Homologs of these enzymes are found in a variety of Gram-positive and Gram-negative species.
Organisms known to start this pathway: Pseudomonas oleovorans; Salmonella choleraesuis.

Reactions in order from the starting compound:
1. alkane 1-monooxygenase (EC 1.14.15.3): n-Octane (CCCCCCCC) + Reducedrubredoxin + O2 => 1-Octanol (CCCCCCCCO) + Oxidizedrubredoxin + H2O; rule bt0334: aliphatic Methyl [H2] to primary Alcohol; reference: Peters J, Witholt B. Biochim Biophys Acta (1994) 1196(2): 145-53.
2. alkyl hydroperoxide reductase (EC 1.11.1.15): Octane hydroperoxide (CCCCCCCCOO) + NADH + H+ => 1-Octanol (CCCCCCCCO) + H2O + NAD+; rule bt0077: Peroxide to primary Alcohol; reference: Poole LB. Biochemistry (1996) 35(1): 65-75.
3. alcohol dehydrogenase (EC 1.1.1.1): 1-Octanol (CCCCCCCCO) + NAD+ => 1-Octanal (CCCCCCCC=O) + NADH + H+; rule bt0001: primary Alcohol to Aldehyde; reference: van Beilen JB, Eggink G, Enequist H, Bos R, Witholt B. Mol Microbiol (1992) 6(21): 3121-36.
4. aldehyde dehydrogenase (NAD+) (EC 1.2.1.3): 1-Octanal (CCCCCCCC=O) + NAD+ + H2O => Octanoate (CCCCCCCC([O-])=O) + NADH + 2H+; rule bt0003: Aldehyde to Carboxylate; reference: Kok M, Oldenhuis R, van der Linden MP, Meulenberg CH, Kingma J, Witholt B. J Biol Chem (1989) 264(10): 5442-51.
5. acyl-CoA synthetase (EC 6.2.1.3): Octanoate (CCCCCCCC([O-])=O) + ATP + CoA => Octanoyl-CoA (CCCCCCCC(=O)SCCNC(=O)CCNC(=O)C(O)C(C)(C)COP(O)(=O)OP(O)(=O)OCC1OC(C(O)C1OP(O)(O)=O)n1cnc2c(N)ncnc12) + AMP + PPi; reference: van Beilen JB, Eggink G, Enequist H, Bos R, Witholt B. Mol Microbiol (1992) 6(21): 3121-36.

Text map:
                 n-Octane
          Pseudomonas oleovorans
                     |
                     |
                     | alkane 1-monooxygenase
                     |
                     |
                     v
                 1-Octanol <------------------------ Octane hydroperoxide
                     |        alkyl hydroperoxide   Salmonella choleraesuis
                     |             reductase
                     |
                     | alcohol dehydrogenase
                     |
                     |
                     v
                 1-Octanal
                     |
                     |
                     | aldehyde dehydrogenase
                     |
                     |
                     v
                 Octanoate
                     |
                     |
                     | acyl-CoA synthetase
                     |
                     |
                     v
               Octanoyl-CoA
                     |
                     |
                     |
                     |
                     |
                     v
               Intermediary
                 Metabolism
                  (KEGG)